phosphatidylglycerophosphate (dioctadecanoyl, n-C18:0) (cpd23598) in ModelSEED biochemistry

formula C42H81O13P2, charge -3, mass 858.0; SMILES CCCCCCCCCCCCCCCCCC(=O)OC[C@H](COP(=O)([O-])OC[C@@H](O)COP(=O)([O-])[O-])OC(=O)CCCCCCCCCCCCCCCCC; InChIKey UZNYMWWMHBZMLI-IOLBBIBUSA-K

Synonyms: phosphatidylglycerolphosphate (1,2-di-stearoyl)

MetaCyc CPD-12820

Formed in:
- H2O [inside] + ATP [inside] + phosphatidylglycerophosphate (dioctadecanoyl, n-C18:0) [inside] => ADP [inside] + Phosphate [inside] + H+ [inside] + phosphatidylglycerophosphate (dioctadecanoyl, n-C18:0) [outside] (rxn18203, EC 3.6.3.1)
- Glycerol-3-phosphate + CDP-1,2-dioctadecanoylglycerol <=> CMP + H+ + phosphatidylglycerophosphate (dioctadecanoyl, n-C18:0) (rxn36951, EC 2.7.8.5)
Consumed in:
- H2O + phosphatidylglycerophosphate (dioctadecanoyl, n-C18:0) => Phosphate + phosphatidylglycerol (dioctadecanoyl, n-C18:0) (rxn36936, EC 3.1.3.27)